Pathway figure: Profile of romosozumab and its potential in the management of osteoporosis
Paper: Profile of romosozumab and its potential in the management of osteoporosis. Sian Yik Lim, et al. Drug Des Devel Ther. 2017;11:1221-1231. PMC5402913, F1
Possible Homo sapiens genes, matched automatically to the figure's text: LRP6, LRP5, CTNNB1, GSK3B, TEF
Possible Mus musculus genes, matched automatically to the figure's text: Lrp6, Lrp5, Ctnnb1, oe, Tef

Caption: The canonical Wnt-β-catenin signaling pathway and the effects of inhibition through loss of function mutations and sclerostin inhibition.Notes: (A) When Wnt binds to the LRP-5 and -6 coreceptors and the specific Frizzled family receptor, inhibition of the β-catenin destruction complex occurs. Accumulated β-catenin in the cytoplasm enters the nucleus, leading to transcription of Wnt-responsive genes and bone formation. Panels (B), (C), and (D) show how various mechanisms inhibit the canonical Wnt-β-catenin signaling pathway. Due to the inability of Wnt to exert its effect due to (B) the loss of mutation of LRP-5 and LRP-6 coreceptors, (C) the loss of mutation of Wnt, and (D) the prevention of Wnt from binding to LRP-5 or LRP-6 coreceptors by sclerostin, the β-catenin destruction complex is assembled. β-Catenin is phosphorylated and degraded. Wnt-responsive genes are not activated, leading to an increased bone resorption and a decreased bone formation. Copyright ©2015. Dove Medical Press. Shah AD, Shoback D, Lewiecki EM. Sclerostin inhibition: a novel therapeutic approach in the treatment of osteoporosis. Int J Womens Health. 2015;7:565–580.Abbreviation: LRP, LDL-receptor-related protein.
